Pathway figure: Partner switchers
Paper: Interactions between Partner Switcher Orthologs BtrW and BtrV Regulate Type III Secretion in Bordetella. Natalia A. Kozak, et al. J Bacteriol. 2005 Aug;187(16):5665-5676. PMC1196064, F1

Caption: Partner switchers. (A) The B. subtilis partner-switching cycle regulates σB activity in the general stress response pathway (see the text). (B) Predicted protein structures of Bordetella BtrV, BtrW, and BtrU compared with B. subtilis orthologs. The conserved residues of BtrV and BtrW that were mutated and analyzed in this paper are shown. BtrV contains an anti-σ factor antagonist domain (STAS). BtrW contains an HPK-like serine kinase domain that forms a Bergerat fold with four motifs, called N, G1, G2, and G3 boxes, participating in binding to nucleotide ligands. BtrU contains two putative transmembrane domains separated by a stretch of mainly hydrophilic residues, a HAMP domain, and a PP2C-like serine phosphatase domain.
